crb2b (ZFIN:ZDB-GENE-060610-1)
GO-CAM causal activity model. Organism: Danio rerio.

Annotated activities:
- crb2b acts causally upstream of or within glomerulus development [mutant phenotype: PMID 19393641]
- crb2b acts causally upstream of or within cilium assembly [mutant phenotype: PMID 16713951]
- crb2b acts causally upstream of or within establishment or maintenance of epithelial cell apical/basal polarity [genetic interaction: PMID 24071007]
- crb2b acts causally upstream of or within regulation of non-motile cilium assembly [genetic interaction: PMID 28882989]
- crb2b acts causally upstream of or within glomerular filtration [mutant phenotype: PMID 19393641]
- crb2b acts causally upstream of or within glomerular capillary formation [mutant phenotype: PMID 25557779]
- crb2b acts causally upstream of or within photoreceptor cell maintenance [mutant phenotype: PMID 29368007]
- crb2b acts causally upstream of or within eye photoreceptor cell development [mutant phenotype: PMID 16713951]
- crb2b acts causally upstream of or within heterophilic cell-cell adhesion [physical interaction: PMID 22579223]
- crb2b acts causally upstream of or within cell-cell adhesion [direct assay: PMID 22579223]
- crb2b acts causally upstream of or within pronephros development [mutant phenotype: PMID 16713951]
- crb2b acts causally upstream of or within podocyte development [mutant phenotype: PMID 25557779]
- crb2b acts causally upstream of or within retina morphogenesis in camera-type eye [mutant phenotype: PMID 22579223]
- crb2b acts causally upstream of or within homophilic cell-cell adhesion [physical interaction: PMID 22579223]
- crb2b acts causally upstream of or within slit diaphragm assembly [mutant phenotype: PMID 25557779]
Other statements:
- crb2b (located in plasma membrane) [direct assay: PMID 22579223]
- crb2b (part of protein-containing complex) [physical interaction: PMID 21262462]